Organism: Leishmania braziliensis

Sub-pathway: L-methionine from S-methyl-5-thio-alpha-D-ribose 1-phosphate
Step 1 of 6: Methylthioribose-1-phosphate isomerase, gene LbrM35_V2.5180, UniProt A4HQ10, EC 5.3.1.23
  5-(methylsulfanyl)-alpha-D-ribose 1-phosphate = 5-(methylsulfanyl)-D-ribulose 1-phosphate [RHEA:19989]
  Location: Cytoplasm. Nucleus
  Evidence for the pathway: by sequence model
Step 2 of 6: Probable methylthioribulose-1-phosphate dehydratase, gene LbrM28_V2.2010, UniProt A4HGN7, EC 4.2.1.109
  5-(methylsulfanyl)-D-ribulose 1-phosphate = 5-methylsulfanyl-2,3-dioxopentyl phosphate + H2O [RHEA:15549]
  Cofactors: Zn(2+)
  Location: Cytoplasm
  Function: Catalyzes the dehydration of methylthioribulose-1-phosphate (MTRu-1-P) into 2,3-diketo-5-methylthiopentyl-1-phosphate (DK-MTP-1-P).
  Evidence for the pathway: by sequence model
Step 5 of 6: Acireductone dioxygenase, gene LBRM_20_5150, UniProt E9AIE8, EC 1.13.11.54, 1.13.11.53
  1,2-dihydroxy-5-(methylsulfanyl)pent-1-en-3-one + O2 = 4-methylsulfanyl-2-oxobutanoate + formate + 2 H(+) [RHEA:24504]
  1,2-dihydroxy-5-(methylsulfanyl)pent-1-en-3-one + O2 = 3-(methylsulfanyl)propanoate + CO + formate + 2 H(+) [RHEA:14161]
  Cofactors: Fe(2+), Ni(2+)
  Location: Cytoplasm. Nucleus
  Evidence for the pathway: by sequence model

Pathway: L-methionine biosynthesis via salvage pathway (amino-acid biosynthesis) in Leishmania braziliensis.
